Regulon: T-box(Val) regulon
Species: Lactobacillus brevis ATCC 367
Database: RegPrecise 3
Biological process: Amino acid metabolism
Effector: Val-tRNA
Regulator family: RF00230
Regulog: T-box(Val) - Lactobacillaceae
Regulator type: RNA regulatory element
Size: 2 genes in 2 operons
Method: comparative genomics reconstruction; positions are relative to the first gene's start codon

Regulated operons:
Operon brnQ
  Element: TTATAAAACGTTGAA... at -290 (score 78)
  brnQ (LVIS_2119): Branched-chain amino acid transport system carrier protein
Operon valS
  Element: AAAACTAGCGTTGAA... at -281 (score 121.3)
  valS (LVIS_1253): Valyl-tRNA synthetase (EC 6.1.1.9)
